Relations of Homo sapiens GK2 in Comparative Toxicogenomics Database, through Pathway Commons
This database curates links between chemicals and genes. Its gene-to-gene pairs are inferred by rule, often only because both genes are linked to the same chemical, so the cited papers may not show a direct effect.

GK2 is affected by CGP 52608 [PMID 28238834]; all-trans-retinoic acid [PMID 33167477]; benzo[a]pyrene [PMID 27901495]; cadmium atom [PMID 35301059]; copper(II) sulfate [PMID 19549813]; valproic acid [PMID 29154799].
GK2 is in a complex with RORA.